# 4-Nitrobenzoate + 2 NADPH + 2 H+ <=> 4-Hydroxylaminobenzoate + 2 NADP+ + H2O
KEGG reaction R13557

## Equation
4-Nitrobenzoate + 2 NADPH + 2 H+ <=> 4-Hydroxylaminobenzoate + 2 NADP+ + H2O

## Compounds
- H2O (C00001, H2O)
- NADPH (C00005, C21H30N7O17P3)
- NADP+ (C00006, C21H29N7O17P3)
- H+ (C00080, H)
- 4-Nitrobenzoate (C18625, C7H5NO4)
- 4-Hydroxylaminobenzoate (C23074, C7H7NO3)

## Substrate-product pairs
- 4-Nitrobenzoate / 4-Hydroxylaminobenzoate (RC00250)

## Pathways
- Aminobenzoate degradation (map00627)
- Microbial metabolism in diverse environments (map01120)

## Enzymes
- (EC 1.7.1.-)

## Orthologs
- 4-nitrobenzoate reductase (phnA, K28519)

## Comment
- 4-nitrobenzoate reductase

## References
- Cheng M et al. The low-nanomolar 4-nitrobenzoate-responsive repressor PnbX negatively regulates the actinomycete-derived 4-nitrobenzoate-degrading pnb locus. Environ Microbiol 23:7028-7041 (2021) PMID:34554625
